Flutamide
Gasterosteus aculeatus, Comparative Toxicogenomics Database, MeSH D005485

Interactions in context:
- Flutamide inhibits the reaction [Dihydrotestosterone results in increased expression of SPG1 mRNA] (PMID 25171099)
